Organisms with evidence: Escherichia coli str. K-12 substr. MG1655, Corynebacterium sp. ATCC 31090, Homo sapiens
Source: MetaCyc
The source copy stores no step order; order and directions below are inferred from shared metabolites.

Reaction steps:
1. 2-keto-D-gluconate + NADP+ <=> H+ + NADPH + 2,5-didehydro-D-gluconate (EC 1.1.1.274)
   enzyme: 2,5-didehydrogluconate reductase, gene not recorded
2. 2,5-didehydro-D-gluconate + NADPH + H+ => 2-keto-L-gulonate + NADP+ (EC 1.1.1.346)
   enzyme: 2,5-diketo-D-gluconate reductase [Escherichia coli], encoded by dkgA (b3012), dkgB (b0207); located in cytosol
   enzyme: 2,5-didehydrogluconate reductase (2-keto-L-gulonate forming) [Corynebacterium sp. ATCC 31090], encoded by dkgA (P06632)
3. 2-keto-L-gulonate + NADPH + H+ => L-idonate + NADP+ (EC 1.1.1.-)
   enzyme: 2-keto-L-gulonate reductase [Escherichia coli], encoded by ghrB (b3553); located in inner membrane (sensu Gram-negative Bacteria), cytosol
4. L-idonate + NAD(P)+ <=> 5-dehydro-D-gluconate + NAD(P)H + H+ (EC 1.1.1.264)
   enzyme: L-idonate 5-dehydrogenase [Escherichia coli], encoded by idnD (b4267); located in cytosol
5. H+ + 2,5-didehydro-D-gluconate + NADPH => 5-dehydro-D-gluconate + NADP+ (EC 1.1.1.-)
   enzyme: 2,5-diketo-D-gluconate reductase [Escherichia coli], encoded by ghrB (b3553); located in inner membrane (sensu Gram-negative Bacteria), cytosol
   follows step 1
6. 5-dehydro-D-gluconate + NAD(P)H + H+ <=> D-gluconate + NAD(P)+ (EC 1.1.1.69)
   enzyme: 5-keto-D-gluconate 5-reductase [Escherichia coli], encoded by idnO (b4266); located in cytosol
   follows step 4
7. 2-keto-D-gluconate + NADPH + H+ => D-gluconate + NADP+ (EC 1.1.1.215)
   enzyme: 2-keto-D-gluconate reductase [Escherichia coli], encoded by ghrB (b3553); located in inner membrane (sensu Gram-negative Bacteria), cytosol
8. ATP + D-gluconate => H+ + D-gluconate 6-phosphate + ADP (EC 2.7.1.12)
   enzyme: gluconokinase [Homo sapiens], encoded by IDNK (Q5T6J7); cofactors: Mg2+
   enzyme: D-gluconate kinase [Escherichia coli], encoded by gntK (b3437), idnK (b4268); located in cytosol
   enzyme: gluconate kinase, gene not recorded
   follows step 6

Genes (8): dkgA, dkgB, ghrB, idnD, idnO, IDNK, gntK, idnK

The pathway described above is: ketogluconate metabolism

Identifier: KETOGLUCONMET-PWY
Pathway class: Uronic Acid Degradation
Sub-pathways: L-idonate degradation
Linked pathways: D-gluconate 6-phosphate -> pentose phosphate pathway (oxidative branch) I -> Entner-Doudoroff shunt
Expected taxonomic range: Bacteria
